Pathway figure: Molecular regulation of osteoclast survival: In WT osteoclast, both RANK and Ras-Raf-1-MEK-ERK signaling contribute to cell survival, but survival is mainly regulated by Src-Cbl-PI3K pathway
Paper: Loss of Cbl–PI3K Interaction Enhances Osteoclast Survival due to p21-Ras Mediated PI3K Activation Independent of Cbl-b. Naga Suresh Adapala, et al. J Cell Biochem. ;115(7):1277-1289. PMC4634568, F8

Caption: Molecular regulation of osteoclast survival: In WT osteoclast, both RANK and Ras-Raf-1-MEK-ERK signaling contribute to cell survival, but survival is mainly regulated by Src-Cbl-PI3K pathway. When Cbl–PI3K interaction is lost due to the YF mutation, Ras mediates increased PI3K signaling. Inhibition of Ras activity decreases Ras-Raf-1-MEK-ERK signaling in both WT and YF osteoclasts, but survival is affected only in YF osteoclasts, since Src-Cbl-PI3K mediated AKT activation remains intact in WT osteoclasts in spite of Ras inhibition.
